Emx2 (MGI:MGI:95388)
GO-CAM causal activity model. Organism: Mus musculus.

Annotated activities:
- Emx2 acts causally upstream of or within cerebral cortex development (results in development of cerebral cortex) [PMID 12764040]
- Emx2 acts causally upstream of or within dentate gyrus development (results in development of dentate gyrus) [PMID 10729342]
- Emx2 acts causally upstream of or within forebrain development (results in development of lateral ventricle choroid plexus) [PMID 15917450]
- Emx2 acts causally upstream of or within cerebral cortex regionalization [PMID 15147765]
- Emx2 acts causally upstream of or within brain development [PMID 12091317]
- Emx2 acts causally upstream of or within forebrain cell migration (occurs in forebrain; results in movement of CNS neuron (sensu Vertebrata)) [PMID 10729342]
- Emx2 acts causally upstream of or within regulation of gene expression (input Tenm4) [PMID 16919471]
- Emx2 acts causally upstream of or within forebrain development (results in development of cerebral cortex) [PMID 15294144, PMID 15917450]
- Emx2 acts causally upstream of or within regulation of gene expression (input Tcf4) [PMID 16919471]
- Emx2 acts causally upstream of or within regulation of gene expression (input Crmp1) [PMID 16919471]
- Emx2 acts causally upstream of or within regulation of gene expression (input Cfl1) [PMID 16919471]
- Emx2 acts causally upstream of or within neuron differentiation [PMID 12561075]
- Emx2 acts causally upstream of or within anterior/posterior pattern specification (occurs in cerebral cortex) [PMID 12196586]
- Emx2 acts causally upstream of or within forebrain development (results in development of thalamus) [PMID 15917450]
- Emx2 acts causally upstream of or within regulation of gene expression [PMID 12764040]
- Emx2 acts causally upstream of or within anterior/posterior pattern specification (occurs in future midbrain) [PMID 15917450]
- Emx2 acts causally upstream of or within anterior/posterior pattern specification (occurs in future forebrain) [PMID 15917450]
- Emx2 acts causally upstream of or within brain development (results in development of cerebral cortex) [PMID 12196586]
- Emx2 acts causally upstream of or within response to xenobiotic stimulus (occurs in embryo) [PMID 9098922]
- Emx2 acts causally upstream of or within regulation of gene expression (input Cdk4) [PMID 16919471]
- Emx2 acts causally upstream of or within ureter morphogenesis [PMID 21731775]
- Emx2 acts causally upstream of or within cell proliferation in forebrain (occurs in forebrain; acts on population of CNS neuron (sensu Vertebrata)) [PMID 10729342]